Finasteride
Homo sapiens, Comparative Toxicogenomics Database, MeSH D018120

Finasteride results in decreased activity of protein:
- ABCB11 (PMID 20829430)
- AKR1D1 (PMID 39988211)
- SRD5A1 (PMID 8142312)
- SRD5A2 (PMID 17218080)

Finasteride results in increased susceptibility to protein:
- IL1B (PMID 19458216)

Finasteride results in decreased expression of protein:
- KLK3 (PMID 11118046)

Finasteride results in increased activity of protein:
- NR1I2 (PMID 21068194)

Interactions in context:
- Finasteride inhibits the reaction [[6-fluorotestosterone co-treated with Norgestrel] binds to and results in increased activity of AR protein] (PMID 33049310)
- Finasteride inhibits the reaction [Metribolone results in increased activity of AR protein] (PMID 18324785)
- Finasteride inhibits the reaction [Testosterone results in increased expression of AR protein] (PMID 39922549)
- Finasteride promotes the reaction [[Gonadotropins, Equine co-treated with CGB3 protein] results in increased abundance of Progesterone] (PMID 20437568)
- [Finasteride results in increased susceptibility to IL1B protein] which results in increased expression of CRH mRNA (PMID 19458216)
- Finasteride inhibits the reaction [Testosterone results in decreased expression of CTNNB1 protein] (PMID 39922549)
- [Finasteride co-treated with Testosterone] results in increased expression of CYP19A1 mRNA (PMID 23523586)
- Finasteride promotes the reaction [[tributyltin co-treated with Testosterone] results in increased expression of CYP19A1 mRNA] (PMID 23523586)
- tributyltin promotes the reaction [[Finasteride co-treated with Testosterone] results in increased expression of CYP19A1 mRNA] (PMID 23523586)
- Finasteride inhibits the reaction [Testosterone results in increased expression of DKK1 protein] (PMID 39922549)
- Finasteride promotes the reaction [Testosterone results in increased expression of EAF2 mRNA] (PMID 20564326)
- Finasteride binds to and results in increased activity of ESR1 protein (PMID 33049310)
- Finasteride binds to and results in increased activity of ESR2 protein (PMID 33049310)
- Finasteride inhibits the reaction [Testosterone results in decreased phosphorylation of GSK3B protein] (PMID 39922549)
- [Finasteride results in increased susceptibility to IL1B protein] which results in increased secretion of Corticosterone (PMID 19458216)
- [Finasteride results in increased susceptibility to IL1B protein] which results in increased secretion of POMC protein (PMID 19458216)
- Finasteride inhibits the reaction [Testosterone results in increased secretion of IL6 protein] (PMID 39922549)
- Finasteride binds to and results in increased activity of NR1I2 protein (PMID 33049310)
- Finasteride inhibits the reaction [SLC22A2 protein results in increased uptake of 4-(4-dimethylaminostyryl)-1-methylpyridinium] (PMID 21599003)
- [Finasteride co-treated with Testosterone] results in increased expression of SRD5A1 mRNA (PMID 23523586)
- [Finasteride co-treated with tributyltin co-treated with Testosterone] results in increased expression of SRD5A1 mRNA (PMID 23523586)
- Finasteride inhibits the reaction [Testosterone results in increased activity of SRD5A2 protein] (PMID 39922549)
- Finasteride inhibits the reaction [Testosterone results in increased expression of SRD5A2 mRNA] (PMID 23523586)
- Finasteride promotes the reaction [tributyltin inhibits the reaction [Testosterone results in increased expression of SRD5A2 mRNA]] (PMID 23523586)
- tributyltin promotes the reaction [Finasteride inhibits the reaction [Testosterone results in increased expression of SRD5A2 mRNA]] (PMID 23523586)
- Finasteride inhibits the reaction [Testosterone results in increased secretion of TGFB1 protein] (PMID 39922549)
- Finasteride binds to and results in increased activity of THRB protein (PMID 33049310)
- Finasteride inhibits the reaction [UGT1A4 protein results in increased glucuronidation of Imipramine] (PMID 25448279)
- Finasteride inhibits the reaction [UGT1A4 protein results in increased glucuronidation of Trifluoperazine] (PMID 25448279)

Effects on cell and tissue processes:
- Finasteride results in decreased androgen biosynthetic process, in Prostate, Cell Line, Tumor (PMID 11118046)
- [Finasteride results in decreased androgen biosynthetic process] which results in decreased chemical synthesis of Dihydrotestosterone, in Prostate, Cell Line, Tumor (PMID 11118046)
- Finasteride results in decreased cell population proliferation, in Prostate, Cell Line, Tumor (PMID 7855976)
- Finasteride inhibits the reaction [Dihydrotestosterone results in increased positive regulation of cell population proliferation], in Prostate, Cell Line, Tumor (PMID 11118046)
- Finasteride inhibits the reaction [Testosterone results in increased positive regulation of cell population proliferation], in Prostate, Cell Line, Tumor (PMID 11118046)
- Finasteride results in decreased positive regulation of cell population proliferation, in Prostate, Cell Line, Tumor (PMID 11118046)
- Finasteride results in increased positive regulation of testosterone secretion, in Serum (PMID 11118046)
- Finasteride results in increased testosterone biosynthetic process, in Prostate, Cell Line, Tumor (PMID 11118046)
